A biosynthetic gene cluster
Organism: Nocardia brasiliensis (NCBI taxon 37326)
Biosynthetic class: PKS
Locus: MT023106.1, positions 1-14165. Evidence linking the locus to the compound: Heterologous expression
Annotation: completeness unknown, quality questionable.

Genes, in cluster order
- brqN (QHZ32172.1): tetracenomycin F2 cyclase. predicted role: biosynthetic, additional
- brqA (QHZ32173.1): polyketide putative beta-ketoacyl synthase. predicted role: biosynthetic; domain order PKS_KS(Iterative-KS); EC 2.3.1.-
- brqB (QHZ32174.1): polyketide putative beta-ketoacyl synthase 2. predicted role: biosynthetic; domain order PKS_KS(Iterative-KS)
- brqC (QHZ32175.1): acyl carrier protein. predicted role: biosynthetic, additional; domain order ACP
- brqD (QHZ32176.1): putative ketoacyl reductase. predicted role: biosynthetic, additional; domain order PKS_KR; EC 1.3.1.-
- brqE (QHZ32177.1): putative polyketide cyclase. predicted role: biosynthetic, additional; domain order Polyketide_cyc2 - Polyketide_cyc2
- brqF (QHZ32178.1): anhydrotetracycline monooxygenase. predicted role: biosynthetic, additional; EC 1.14.13.38
- brqG (QHZ32179.1): anhydrotetracycline monooxygenase. predicted role: biosynthetic, additional; EC 1.14.13.38
- brqH (QHZ32180.1): 2-succinyl-6-hydroxy-2, 4-cyclohexadiene-1-carboxylate synthase. predicted role: biosynthetic, additional; domains Abhydrolase_6, PF00561; EC 4.2.99.20
- brqI (QHZ32181.1): glucose-1-phosphate thymidylyltransferase 1. predicted role: biosynthetic, additional; domains NTP_transf_3; EC 2.7.7.24
- brqJ (QHZ32182.1): dTDP-3-amino-3,4,6-trideoxy-alpha-D-glucose transaminase. predicted role: biosynthetic, additional; domains DegT_DnrJ_EryC1; EC 2.6.1.106
- brqK (QHZ32183.1): NDP-hexose 2,3-dehydratase
- brqL (QHZ32184.1): hypothetical protein
- brqM (QHZ32185.1): sensory transduction protein regX3. predicted role: regulatory

References: PMID 31697466, doi:10.1021/acschembio.9b00763, doi:10.7164/antibiotics.50.18

This cluster makes brasiliquinone A, brasiliquinone B (MIBiG BGC0002047).

Compounds
- brasiliquinone A: SMILES CC[C@H]1CC2=CC(=C3C(=C2C(=O)C1)C(=O)C4=C(C3=O)C(=CC=C4)OC5C[C@H]([C@H]([C@@H](O5)C)O)N)O; bioactivity: anti-Gram-positive at 0.39 µg/mL, cytotoxic at 3.3 µg/mL; database ids npatlas:NPA006884
- brasiliquinone B: SMILES CC[C@H]1CC2=CC(=C3C(=C2C(=O)C1)C(=O)C4=C(C3=O)C(=CC=C4)O)O; bioactivity: anti-Gram-positive at 0.78 µg/mL, cytotoxic at 3.0 µg/mL; database ids npatlas:NPA008419